TGFBR2: innate immunity interactions
Curated in InnateDB. Organism: Homo sapiens.

APP interacts with TGFBR2 (physical association). protein array, PMID 21832049
Complex of 3 interactors (physical association). anti bait coimmunoprecipitation, PMID 15034927
Complex of 3 interactors (physical association). anti tag coimmunoprecipitation, fibroblast, kidney cell line, PMID 8980228
Complex of 3 interactors (physical association). surface plasmon resonance, PMID 18243111; x-ray crystallography, PMID 18243111
Complex of 6 interactors (physical association). cross-linking study, chondrocyte, PMID 18333754
ENG interacts with TGFBR2 (physical association). anti tag coimmunoprecipitation, kidney cell line, PMID 16785228; anti tag coimmunoprecipitation, fibroblast, kidney cell line, PMID 12015308; affinity chromatography technology, PMID 12015308; affinity chromatography technology, PMID 9872992; affinity chromatography technology, PMID 15702480
KAT2B interacts with TGFBR2 (transcriptional regulation). affinity chromatography technology, epithelial cell, breast adenocarcinoma cell line, PMID 11744689
Phosphorylation of TGFBR2 by TGFBR2 (phosphorylation reaction; TGFBR2 as enzyme, TGFBR2 as enzyme target). in-gel kinase assay, PMID 9169454; in-gel kinase assay, fibroblast, kidney cell line, PMID 12015308
TGFB3 interacts with TGFBR2 (physical association). surface plasmon resonance, PMID 18243111; nuclear magnetic resonance, PMID 15017149; affinity chromatography technology, PMID 11157754; affinity chromatography technology, PMID 9872992
TGFBR2 interacts with ACVRL1 (physical association). anti tag coimmunoprecipitation, chondrocyte, PMID 18333754; coimmunoprecipitation, PMID 10187774; anti bait coimmunoprecipitation, PMID 23868260
TGFBR2 interacts with CEBPD (physical association; TGFBR2 dna). chromatin immunoprecipitation assay, keratinocyte, breast, PMID 21072181
TGFBR2 interacts with EGR1 (physical association; EGR1 dna, TGFBR2 dna). unspecified method, PMID 10982796; electrophoretic mobility supershift assay, epithelial cell, colorectal cancer cell line, PMID 10982796
TGFBR2 interacts with ELF3 (transcriptional regulation). electrophoretic mobility shift assay, PMID 9417054
TGFBR2 interacts with GRB2 (physical association). coimmunoprecipitation, epithelial cell, mammary gland, PMID 18174260
TGFBR2 interacts with JUN (physical association). electrophoretic mobility shift assay, epithelial cell, pancreatic ductal carcinoma cell, PMID 11741970
TGFBR2 interacts with MIR21 (transcriptional regulation; MIR21 rna, TGFBR2 rna). enzymatic study, stem cell, adipose tissue, PMID 19816956
TGFBR2 interacts with NFYA (physical association). electrophoretic mobility shift assay, epithelial cell, breast adenocarcinoma cell line, PMID 11744689; affinity chromatography technology, epithelial cell, breast adenocarcinoma cell line, PMID 11744689
TGFBR2 interacts with NFYB (physical association). electrophoretic mobility shift assay, epithelial cell, breast adenocarcinoma cell line, PMID 11744689
TGFBR2 interacts with POLR2F (transcriptional regulation; TGFBR2 dna). chromatin immunoprecipitation assay, lymphocyte, Burkitt lymphoma cell line, PMID 23994473
TGFBR2 interacts with SP1 (physical association). electrophoretic mobility shift assay, epithelial cell, pancreatic ductal carcinoma cell, PMID 11741970; unspecified method, PMID 12750289; unspecified method, PMID 10982796; unspecified method, PMID 9837963; electrophoretic mobility supershift assay, vascular cell, PMID 10982796
TGFBR2 interacts with SP1 (physical association; TGFBR2 dna). electrophoretic mobility shift assay, epithelial cell, pancreatic ductal carcinoma cell, PMID 11741970; unspecified method, PMID 12750289; unspecified method, PMID 10982796; unspecified method, PMID 9837963; electrophoretic mobility supershift assay, vascular cell, PMID 10982796
TGFBR2 interacts with SP3 (physical association; TGFBR2 dna). unspecified method, PMID 10982796; electrophoretic mobility supershift assay, vascular cell, PMID 10982796
TGFBR2 interacts with TGFB1 (physical association). two hybrid, PMID 18382895; pull down, PMID 18382895; surface plasmon resonance, PMID 20860622; affinity chromatography technology, PMID 11157754; affinity chromatography technology, PMID 8242742